MNXR159508: Metabolism (Formation/Degradation) of LysValTrp

Reaction: L-lysine (MNXM1364268) + L-valine (MNXM199) + L-tryptophan (MNXM741553) = Lysyl-Valyl-Tryptophan (MNXM744790) + 2 H2O (WATER)
Mass and charge balanced.
Compounds:
- L-lysine (MNXM1364268; chebi:32551), C6H15N2O2, charge 1, SMILES [NH3+]CCCC[C@H]([NH3+])C(=O)[O-]
- L-valine (MNXM199; chebi:57762), C5H11NO2, charge 0, SMILES CC(C)[C@H]([NH3+])C(=O)[O-]
- L-tryptophan (MNXM741553; chebi:57912), C11H12N2O2, charge 0, SMILES [NH3+][C@@H](CC1=CNC2=C1C=CC=C2)C(=O)[O-]
- Lysyl-Valyl-Tryptophan (MNXM744790; biggM:lysvaltrp), C22H34N5O4, charge 1, SMILES CC(C)[C@H](NC(=O)[C@H](N)CCCC[NH3+])C(=O)N[C@H](CC1=CNC2=C1C=CC=C2)C(=O)O
- H2O (WATER; mnx:WATER), H2O, charge 0, SMILES [H]O[H]

The same reaction in each source database:
- BiGG LYSVALTRPr (Metabolism (Formation/Degradation) of LysValTrp): L-Lysine + L-Tryptophan + L-Valine = 2 H2O H2O + Lysyl-Valyl-Tryptophan
